A KEGG ortholog group

This ortholog is corazonin receptor.
KEGG ortholog K28250
Symbol: CrzR

Genes in model organisms
Drosophila melanogaster (fruit fly): CrzR
